Organism: Homo sapiens

Regulation collected from pathway and interaction resources:
AURKA (Aurora kinase A) activates [this gene product] [PhosphoSite, SIGNOR, Sparser; PMID 31804482, 33451333]
TBK1 (Serine/threonine-protein kinase TBK1) acts on [this gene product] [PhosphoPoint, SPIKE; PMID 14743216, 17145710]
SIRT5 (NAD-dependent protein deacylase sirtuin-5, mitochondrial) activates [this gene product] [SIGNOR; PMID 34929314]
ARNT+HIF1A complex induces transcription of [this gene product] [SIGNOR; PMID 7673128]
ESRRA (Steroid hormone receptor ERR1) induces transcription of [this gene product] [ExTRI, NTNU.Curated; PMID 23516535]
FOXP3 (Forkhead box protein P3) regulates transcription of [this gene product] [HTRIdb; PMID 20554955]
MYC (Myc proto-oncogene protein) induces transcription of [this gene product] [ENCODE-proximal, KEGG, TFactS, DoRothEA confidence A; PMID 11983916]
Transcription factors without a cited paper, each regulates transcription of [this gene product]: HIF1A [HOCOMOCO, KEGG, DoRothEA confidence C]
hsa-miR-210-3p targets the mRNA of [this gene product] [miRTarBase; PMID 23064179]
hsa-miR-23a-3p targets the mRNA of [this gene product] [miRTarBase; PMID 23064179]
hsa-miR-24-3p targets the mRNA of [this gene product] [miRTarBase; PMID 23064179]
Phosphorylation at Ser162 by AURKA [PhosphoSite, SIGNOR, Sparser; PMID 31804482, 33451333]
Binding partners, no direction known: LDHA [HINT, HuRI, IntAct; PMID 25910212, 33961781, 35271311, 21988832, 25416956, 31515488, 32296183]; [this gene product] [BioGRID, HINT, HPRD, HuRI, IntAct; PMID 11276087, 15117937, 25502805, 34725423, 25416956, 31515488, 32296183]; LDHC [HINT, IntAct; PMID 33961781, 35271311, 28514442]

Intercellular roles and location: intracellular
NetPath pathways: T Cell Receptor (TCR)

Target: LDHB
Identifier: P07195
Protein name: L-lactate dehydrogenase B chain